Pathway figure: Model of the effect of the rns2-2 mutation on arabidopsis metabolism
Paper: Cell growth and homeostasis are disrupted in arabidopsis rns2-2 mutants missing the main vacuolar RNase activity. Stephanie C Morriss, et al. Ann Bot. 2017 Nov;120(6):911-922. PMC5710523, F8

Caption: Model of the effect of the rns2-2 mutation on arabidopsis metabolism. Integration of transcriptome and metabolome data suggests that carbon flux is shuttled through the PPP. Since rns2-2 plants are deficient in rRNA turnover and nucleotide salvage, the increased carbon flux through the PPP pathway may be needed to generate ribose-5-phosphate for de novo synthesis of nucleotides to maintain cellular homeostasis. Changes in metabolism also result in increased NADPH levels. This increase causes accumulation of reactive oxygen species (ROS) that in turn signal the activation of the autophagy machinery. Green boxes indicate enzymes encoded by a gene downregulated in rns2-2, and red boxes upregulated. Green and red arrows indicate metabolites with lower and higher levels in rns2-2, respectively. F6P, fructose-6-phosphate; G6P, glucose-6-phosphate; 6PGL, 6-phosphogluconolactone; 6PG, 6-phosphogluconate; Ru5P, ribulose-5-phosphate; Xu5P, xylulose-5-phosphate; GAP, glyceraldehyde-3-phosphate; E4P, erythrose-4-phosphate; R5P, ribose-5-phosphate; S7P, sedoheptulose-7-phosphate; RuBP, ribulose-1,5-bisphosphate; 3PG, 3-phosphoglycerate; BPG, 1,3-bisphosphoglycerate; DHAP, dihydroxyacetone-phosphate; SBP, sedoheptulose-1,7-bisphosphate; FBP, fructose-1,6-bisphosphate; pgi, glucose phosphate isomerase; g6pdh, glucose-6-phosphate dehydrogenase; pgl, 6-phosphogluconolactonase; rpe, ribulose-5-phosphate epimerase; tal, transaldolase; tkl, transketolase; fbpase, fructose-2,6-bisphosphatase; fba, fructose-bisphosphate aldolase; rpi, ribose-5-phosphate isomerase; sbpase, sedoheptulose-1,7-bisphosphatase; tpi, triosephosphate isomerase; gap, glyceraldehyde-3-phosphate dehydrogenase; pgk, phosphoglycerate kinase; rbc, ribulose-1,5-bisphosphate carboxylase/oxygenase; prk, phosphoribulokinase.
